MNXR132329: 3beta-(or 20alpha)-hydroxysteroid dehydrogenase

Reaction: NADH (MNXM10) + H(+) (MNXM1) + 5beta-androstane-3,17-dione (MNXM727351) = 3beta-hydroxy-5beta-androstane-17-one (MNXM1106950) + NAD(+) (MNXM8)
Mass and charge balanced.
Compounds:
- NADH (MNXM10; chebi:57945), C21H27N7O14P2, charge -2, SMILES NC(=O)C1=CN([C@@H]2O[C@H](COP(=O)([O-])OP(=O)([O-])OC[C@H]3O[C@@H](N4C=NC5=C4N=CN=C5N)[C@H](O)[C@@H]3O)[C@@H](O)[C@H]2O)C=CC1
- H(+) (MNXM1; mnx:PROTON), H, charge 1, SMILES [H+]
- 5beta-androstane-3,17-dione (MNXM727351; chebi:16985), C19H28O2, charge 0, SMILES C[C@]12CCC(=O)C[C@H]1CC[C@@H]1[C@@H]2CC[C@]2(C)C(=O)CC[C@@H]12
- 3beta-hydroxy-5beta-androstane-17-one (MNXM1106950; chebi:89524), C19H30O2, charge 0, SMILES C[C@]12CC[C@H](O)C[C@H]1CC[C@@H]1[C@@H]2CC[C@]2(C)C(=O)CC[C@@H]12
- NAD(+) (MNXM8; chebi:57540), C21H26N7O14P2, charge -1, SMILES NC(=O)C1=CC=C[N+]([C@@H]2O[C@H](COP(=O)([O-])OP(=O)([O-])OC[C@H]3O[C@@H](N4C=NC5=C4N=CN=C5N)[C@H](O)[C@@H]3O)[C@@H](O)[C@H]2O)=C1
EC numbers: 1.1.1.210 (3beta-(or 20alpha)-hydroxysteroid dehydrogenase); 1.1.1.357 (3alpha-hydroxysteroid 3-dehydrogenase)

The same reaction in each source database:
- SABIO-RK 13782: NAD+ + 3beta-Hydroxy-5beta-androstan-17-one = NADH + H+ + 5beta-Androstane-3,17-dione
